Reaction: 2'-deoxyribonucleoside 5'-triphosphate(4-) (CHEBI:61560) + adenosine 5'-monophosphate (CHEBI:16027) => diphosphate(3-) (CHEBI:33019) + DNA polyanion (CHEBI:83828)

Catalytic residues:
- Asp343 (Asp343 in PDB 1jms chain A, CATH 3.30.460.10): metal ligand
- Asp345 (Asp345 in PDB 1jms chain A, CATH 3.30.460.10): metal ligand
- Asp434 (Asp434 in PDB 1jms chain A, CATH 3.30.460.10): metal ligand, proton acceptor, proton donor

Mechanism proposal 1 (rating 3 of 3): By analogy with DNA polymerase beta, TdT uses an Mg2+ ion to promote attack by the 3' hydroxyl group of the primer on the alpha phosphorous of the incoming NTP which is coupled to the stereochemical inversion. Coordination of the 3' hydroxyl group to the Mg2+ ion lowers the pKa of this group to allow deprotonation by Asp 434 during attack on the NTP. The Mg2+ ion also provides a positive charge to stabilise the pentacoordinate transition state of the alpha phosphorous.
Step 1. Mg2+A lowers the pKa around the 3'OH on RNA, facilitating protonation of Asp434. This inevitably increases the 3'OH nucleophilicity to attack the alpha phosphate on the incoming DTP.
Step 2. Deprotonation of Asp434 by a water molecule.
Chemical components: inferred reaction step, overall product formed, bimolecular nucleophilic substitution, native state of enzyme regenerated, overall reactant used, proton transfer
References: (PMID:11406636); (PMID:7516580); (PMID:11823435); (PMID:24717170); (PMID:18692600); (PMID:24716527); (PMID:19596089)

The enzyme is DNA nucleotidylexotransferase (EC 2.7.7.31), M-CSA entry 632. Reference protein: Dntt (P09838) of Mus musculus (Mouse).
Terminal deoxynucleotidyl transferase (TdT) catalyses the condensation of deoxyribonucleotide triphosphates onto the 3' hydroxyl ends of DNA strands in a template-independent manner. It can also catalyse the addition of ribonucleotides and a range of unnatural nucleotides onto DNA strands. TdT has only been found in mammals, where it is highly conserved. It has a role in the generation of combinatorial diversity in lymphocytes, where it functions to add nucleotides (N regions) to the V(D)J recombination junctions of immunoglobulin and T-cell receptor genes. Together with DNA polymerase beta and lambda, TdT belongs to a family of polymerases called pol X, a subclass of an ancient nucleotidyl transferase (NT) superfamily. The active site of this family is structurally similar to that of the pol I and pol alpha families even though the topology of the catalytic domain is different; in all cases the active site is made up of three carboxylate side chains which bind two divalent cations. Tdt is unique in this respect due to its ability to be catalytically active with a range of divalent cations bound, Co2+, Mn2+, Zn2+and Mg2+. The ion bound determines substrate specificity and the enzyme's kinetics.
